Compound: Dehydro coenzyme F420-0
KEGG compound C22277
Also called: Dehydro factor 420-0; 7,8-Didemethyl-8-hydroxy-5-deazariboflavin 5'-(1-carboxyvinyl)phosphate; 2-{[5-Deoxy-5-(8-hydroxy-2,4-dioxopyrimidino[4,5-b]quinolin-10(2H)-yl)-L-ribityloxy]hydroxyphosphoryloxy}prop-2-enoate

Properties
Formula: C19H20N3O12P
Exact mass: 513.0785
Mol weight: 513.35

Reactions
Enolpyruvoyl-2-diphospho-5'-guanosine + 7,8-Didemethyl-8-hydroxy-5-deazariboflavin <=> GMP + Dehydro coenzyme F420-0 (R12648, EC 2.7.8.28)
Coenzyme F420-0 + FMN <=> Dehydro coenzyme F420-0 + Reduced FMN (R12720, EC 1.3.8.17)

Pathways
Methane metabolism (map00680)
Metabolic pathways (map01100)
Microbial metabolism in diverse environments (map01120)

Cross-references
PubChem: 497619661
PDB-CCD: QMD[PDBj]
